N-Ribosyl-nicotinamide + Orthophosphate = Nicotinamide + D-Ribose 1-phosphate ( Nicotinate and Nicotinamide metabolism )

Organism: Homo sapiens
Source: INOH (Pathway Commons 12) MI0029847

Steps:

1. Transference
Reaction: N-Ribosyl-nicotinamide + Orthophosphate <=> D-Ribose 1-phosphate + Nicotinamide
Location: cell
Catalysed by: NP (PNP)

Members (1): PNP